Organism: Leifsonia xyli subsp. xyli (strain CTCB07)

Member: Coproporphyrin III ferrochelatase, gene cpfC (Lxx01090), UniProt Q6AHF2, EC 4.99.1.9
  coproporphyrin III + Fe(2+) => Fe-coproporphyrin III + 2 H(+) [RHEA:49572]
  Location: Cytoplasm
  Function: Involved in coproporphyrin-dependent heme b biosynthesis. Catalyzes the insertion of ferrous iron into coproporphyrin III to form Fe-coproporphyrin III.
  Evidence for the pathway: by sequence model

Pathway: protoheme biosynthesis (porphyrin-containing compound metabolism) in Leifsonia xyli subsp. xyli (strain CTCB07).
